Pathway: tryptophan metabolism
Organism: Macaca fascicularis (Crab-eating macaque) (Cynomolgus monkey)

Class: Amino-acid metabolism

Member: Glutaryl-CoA dehydrogenase, mitochondrial, gene GCDH, UniProt Q8HXX8, EC 1.3.8.6
  glutaryl-CoA + oxidized [electron-transfer flavoprotein] + 2 H(+) = (2E)-butenoyl-CoA + reduced [electron-transfer flavoprotein] + CO2 [RHEA:13389]
  Cofactors: FAD
  Location: Mitochondrion matrix
  Function: Catalyzes the oxidative decarboxylation of glutaryl-CoA to crotonyl-CoA and CO(2) in the degradative pathway of L-lysine, L-hydroxylysine, and L-tryptophan metabolism. It uses electron transfer flavoprotein as its electron acceptor (By similarity).
